Organism: Homo sapiens
Category: Drug Action

Compounds and other labels in the diagram
Cefpodoxime

Pathway: Cefpodoxime Drug Metabolism Action Pathway (SMP0143754, PW145422)